Receptor: Smap1
Organism: Mus musculus
Protein name: Stromal membrane-associated protein 1

Ligands in cell-cell communication lists:
1. Arf6 (ADP-ribosylation factor 6): listed by LIANA mouse consensus